MNXR166758: reaction in the MetaNetX namespace

Reaction: 3-hydroxyanthranilate (MNXM1108156) + O2 (MNXM735438) = H(+) (MNXM1) + quinolinate (MNXM555) + H2O (WATER)
Mass and charge balanced.
Compounds:
- 3-hydroxyanthranilate (MNXM1108156; chebi:36559), C7H6NO3, charge -1, SMILES NC1=C(C(=O)[O-])C=CC=C1O
- O2 (MNXM735438; chebi:15379), O2, charge 0, SMILES O=O
- H(+) (MNXM1; mnx:PROTON), H, charge 1, SMILES [H+]
- quinolinate (MNXM555; chebi:29959), C7H3NO4, charge -2, SMILES O=C([O-])C1=CC=CN=C1C(=O)[O-]
- H2O (WATER; mnx:WATER), H2O, charge 0, SMILES [H]O[H]

The same reaction in each source database:
- Rhea 32283: 3-hydroxyanthranilate + O2 = quinolinate + H2O + H(+)
